H4C4 (Homo sapiens): relations recorded in Comparative Toxicogenomics Database
This database curates links between chemicals and genes. Its gene-to-gene pairs are inferred by rule, often only because both genes are linked to the same chemical, so the cited papers may not show a direct effect.

H4C4 has its state changed by AHCY [PMID 17698632, 18487201]; ALDH1A1 [PMID 17079450, 27793605]; ALDH1A2 [PMID 10862743, 12547725, 16166285, 16368932, 16818722, 16982809 and 4 more]; ALDH1A3 [PMID 16207763, 16836633, 17079450, 17473173, 17526768, 18831967 and 1 more]; AQP7 [PMID 11972053, 32406909]; AQP9 [PMID 11972053, 19341753, 32406909]; AS3MT [PMID 28537708, 32406909]; CES1 [PMID 15657354, 18499340]; CTSL [PMID 23968587, 32406909]; CYP26A1 [PMID 17079450, 18059332]; CYP26B1 [PMID 17079450, 29379198]; DDC [PMID 11445284, 17698632]; FLOT1 [PMID 22669515, 25895662]; FLOT2 [PMID 22669515, 25895662]; GH1 [PMID 17311540, 17324600, 17698632]; GSTO1 [PMID 16930657, 32406909]; HCAR2 [PMID 16386710, 17079450]; HCAR3 [PMID 16386710, 17079450]; HMOX1 [PMID 17079450, 21660147]; IL1B [PMID 15382119]; MTHFR [PMID 7647779, 17698632, 19646848]; OGA; PNP [PMID 12928150, 19248796, 32406909]; PPARG [PMID 17079450]; PTGDS [PMID 16386710, 17079450].
H4C4 has its state changed by PTGS1 [PMID 16386710, 17079450]; RDH10 [PMID 16982809, 17079450]; SDR16C5 [PMID 17079450, 27793605]; SELENBP1 [PMID 15964820, 29255262]; SLC28A1 [PMID 17698632, 19139132]; SLCO1B1 [PMID 16479312, 32406909]; TNF.
H4C4 is affected by 1-chloro-2,4-dinitrobenzene [PMID 29267982]; 17beta-estradiol [PMID 16489025]; 2,3,7,8-tetrachlorodibenzodioxine [PMID 16489025, 19056653, 21570461, 22574217, 26377647]; 5-aza-2'-deoxycytidine [PMID 15657354]; 5-azacytidine [PMID 17698632]; 9-cis-retinoic acid [PMID 15964820]; Lactic Acid [PMID 30851411]; Licochalcone B [PMID 33647349]; N(alpha)-methyl-L-tryptophan [PMID 31054353]; N-benzyloxycarbonyl-L-leucyl-L-leucyl-L-leucinal [PMID 15857753]; Salmeterol xinafoate [PMID 15531761]; acetylsalicylic acid [PMID 16893520]; all-trans-retinoic acid [PMID 7501971, 16613989, 16845368, 17079450, 17185360, 17428788 and 5 more]; alpha phellandrene [PMID 25075043]; arsenite(3-) [PMID 32406909]; benzo[a]pyrene [PMID 20106945]; bis(2-ethylhexyl) phthalate [PMID 28085963, 31163220]; bisphenol A [PMID 29275510, 34585602]; budesonide [PMID 18951874]; butyric acid [PMID 15103026]; cannabidiol [PMID 33244087]; chloromethylisothiazolinone [PMID 29267982]; cinnamaldehyde [PMID 29267982]; cyclosporin A [PMID 22147139]; dexamethasone [PMID 12070353, 15382119].
H4C4 is affected by dimethyl sulfoxide [PMID 15964820]; doxorubicin [PMID 29803840]; entinostat [PMID 15059916]; enzyme inhibitor [PMID 23301498]; ethyl methanesulfonate [PMID 23649840]; fluticasone [PMID 15531761]; formaldehyde [PMID 20655997, 23649840]; homocysteine [PMID 17698632]; hydrogen peroxide [PMID 18951874]; lipopolysaccharide [PMID 15382119]; lithium chloride [PMID 15711924]; lucanthone [PMID 21148553]; methoxyacetic acid [PMID 15103026, 18199887]; methylarsonous acid [PMID 19732783]; methylisothiazolinone [PMID 31629900]; mocetinostat [PMID 19215824]; nickel dichloride [PMID 16522665]; panobinostat [PMID 19215824]; paracetamol [PMID 29067470]; progesterone [PMID 15857753]; propanal [PMID 26079696]; quizartinib [PMID 34665271]; ribonucleotide; silicon dioxide [PMID 25895662]; sodium arsenite [PMID 19732783].
H4C4 is affected by theophylline [PMID 18951874]; trichostatin A [PMID 12070353, 16009488, 16740727, 17330857, 17698632, 19503093]; valproic acid [PMID 15103026, 19924110, 29154799]; versicolorin A [PMID 32106047]; vorinostat [PMID 27188386].
H4C4 is in a complex with CCNA1; CSF2; G3BP1; MGMT; PLAUR; PTEN; PTGS2; RARB; RBP1; SLC1A2; TGM2.